Caption: Proposed biosynthetic pathway for oviedomycin; all numbered compounds were isolated and characterized. It is proposed that compounds 7, 8, and 9 are shunt products.
Paper: Elucidation of Oxygenation Steps during Oviedomycin Biosynthesis and Generation of Derivatives with Increased Antitumor Activity. Felipe Lombó, et al. Chembiochem. ;10(2):296-303. PMC2661761, SF1
Pathway figure: Proposed biosynthetic pathway for oviedomycin; all numbered compounds were isolated and characterized
